INTS12 (integrator complex subunit 12)
Signalling relations curated in SPIKE. Organism: Homo sapiens.

Interacts with: CUX1 (Y2H) [PMID 17145710]